Organism: Homo sapiens

## Subunits
Cyclin-K (CCNK, UniProt O75909). Regulatory subunit of cyclin-dependent kinases that mediates activation of target kinases. Plays a role in transcriptional regulation via its role in regulating the phosphorylation of the C-terminal domain (CTD) of the large subunit of RNA polymerase II (POLR2A).
Cell division protein kinase 9 (CDK9, UniProt P50750), EC 2.7.11.22; 2.7.11.23. Member of the cyclin-dependent kinase pair (CDK9/cyclin- T) complex, also called positive transcription elongation factor b (P-TEFb), which facilitates the transition from abortive to production elongation by phosphorylating the CTD (C-terminal domain) of the large subunit of RNA polymerase II (RNAP II), SUPT5H and RDBP. The CDK9/cyclin-K complex has also a kinase activity toward CTD of RNAP II and can substitute for P-TEFb in vitro

Enzyme or complex: P-TEFb.4 complex